# Inpp5j, inositol polyphosphate 5-phosphatase J (Mus musculus)

Lipid-related gene in the LIPID MAPS Proteome Database (LMP000616). Gene ID 170835. UniProt P59644.

Synonyms: Pib5pa; Pipp
Alternate names: phosphatidylinositol 4,5-bisphosphate 5-phosphatase A; proline-rich inositol polyphosphate 5-phosphatase; phosphatidylinositol (4,5) bisphosphate 5-phosphatase, A
Map Location: 11 A1 11
EC Number: 3.1.3.56
Catalytic Activity: 1D-myo-inositol 1,3,4,5-tetrakisphosphate + H(2)O = 1D-myo-inositol 1,3,4-trisphosphate + phosphate.
Catalytic Activity: D-myo-inositol 1,4,5-trisphosphate + H(2)O = myo-inositol 1,4-bisphosphate + phosphate.
Function: Inositol 5-phosphatase, which converts inositol 1,4,5- trisphosphate to inositol 1,4-bisphosphate. Also converts phosphatidylinositol 4,5-bisphosphate to phosphatidylinositol 4- phosphate and inositol 1,3,4,5-tetrakisphosphate to inositol 1,3,4-trisphosphate in vitro. May be involved in modulation of the function of inositol and phosphatidylinositol polyphosphate- binding proteins that are present at membranes ruffles (By similarity). {ECO:0000250}.
Similarity: Belongs to the inositol 1,4,5-trisphosphate 5- phosphatase type II family. {ECO:0000305}.
Subcellular Location: Cytoplasm {ECO:0000269 PubMed:12536145}. Note=Predominantly localized to membrane ruffles.
KEGG pathways: Inositol phosphate metabolism
Reactome pathways: Synthesis of IP2, IP, and Ins in the cytosol; Synthesis of PIPs at the plasma membrane
GO function: inositol-1,3,4,5-tetrakisphosphate 5-phosphatase activity (IEA); inositol-1,4,5-trisphosphate 5-phosphatase activity (IEA); inositol-polyphosphate 5-phosphatase activity (IEA); phosphatidylinositol-3,4,5-trisphosphate 5-phosphatase activity (IDA)
GO process: negative regulation of microtubule polymerization (IEA); negative regulation of neuron projection development (IDA); negative regulation of peptidyl-serine phosphorylation (IDA); phosphatidylinositol dephosphorylation (IEA)
GO component: cytoplasm (ISO); dendritic shaft (IDA); growth cone (IDA); plasma membrane (IDA); ruffle (ISO)
Domains: Endonuclease/exonuclease/phosphatase; Inositol polyphosphate-related phosphatase